8-Bromo Cyclic Adenosine Monophosphate
Bos taurus, Comparative Toxicogenomics Database, MeSH D015124

8-Bromo Cyclic Adenosine Monophosphate results in increased expression of mRNA:
- PENK, PNMT, TH (PMID 1970506)

Interactions in context:
- 8-Bromo Cyclic Adenosine Monophosphate inhibits the reaction [[arsenite results in decreased expression of NOS3 protein] which results in decreased chemical synthesis of Nitric Oxide] (PMID 18309289)
- Nifedipine inhibits the reaction [8-Bromo Cyclic Adenosine Monophosphate results in increased expression of PENK mRNA] (PMID 2435729)
- Verapamil inhibits the reaction [8-Bromo Cyclic Adenosine Monophosphate results in increased expression of PENK mRNA] (PMID 2435729)
- 8-Bromo Cyclic Adenosine Monophosphate inhibits the reaction [[arsenite results in decreased abundance of Cyclic AMP] which results in decreased activity of PRKACA protein] (PMID 18309289)
